Ammonia
organism not stated, Comparative Toxicogenomics Database, MeSH D000641

Ammonia results in increased expression of protein:
- NOS1, TSPO (PMID 10206825)

Effects on cell and tissue processes:
- Ammonia results in increased regulation of cell size, in Astrocytes (PMID 16382341)
- Ammonia results in increased response to oxidative stress, in Astrocytes (PMID 16382341)
